cis-19-cis-39-C58oyl-ACP (cpd16918) in ModelSEED biochemistry

formula C69H131N2O8PRS, charge -1, mass 1179.0

Formed in:
- 8 NADH + 8 NADPH + 16 H+ + 8 Malonyl-acyl-carrierprotein- + cis-19-cis-39-C42oyl-ACP <=> 8 H2O + 8 NAD + 8 NADP + 8 CO2 + 8 ACP + cis-19-cis-39-C58oyl-ACP (rxn13460)
Consumed in:
- H2O + S-Adenosyl-L-methionine + cis-19-cis-39-C58oyl-ACP <=> S-Adenosyl-homocysteine + H+ + cis-39-C59oyl-ACP (rxn13485)